Organisms with evidence: Helianthus annuus
Source: PlantCyc 17.0

Reactions in order:
1. (E) γ-bisabolene => (-)-curcuquinone
   no enzyme is linked to this step in the database
2. (-)-curcuquinone => (-)-curcuhydroquinone
   no enzyme is linked to this step in the database
3. (-)-curcuhydroquinone => (-)-heliannuol A
   no enzyme is linked to this step in the database
4. (-)-heliannuol A => (2S,5R)-2-(2-hydroxypropan-2-yl)-5,9-dimethyl-1-oxaspiro[5.5]undec-8-ene-7,10-dione
   no enzyme is linked to this step in the database
5. (2S,5R)-2-(2-hydroxypropan-2-yl)-5,9-dimethyl-1-oxaspiro[5.5]undec-8-ene-7,10-dione => heliespirone B
   no enzyme is linked to this step in the database
6. (-)-curcuhydroquinone => (+)-heliannuol K
   no enzyme is linked to this step in the database
   follows step 2
7. (-)-curcuhydroquinone => (-)-heliannuol E
   no enzyme is linked to this step in the database
   follows step 2
8. (-)-curcuhydroquinone => (+)-heliannuol F
   no enzyme is linked to this step in the database
   follows step 2
9. (E) γ-bisabolene => 2,2,6,9-tetramethyl-3,6-dihydro-2H-1-benzoxocine-3,8-diol
   no enzyme is linked to this step in the database
10. 2,2,6,9-tetramethyl-3,6-dihydro-2H-1-benzoxocine-3,8-diol => heliannuol C
   no enzyme is linked to this step in the database
11. heliannuol C => heliespirone C
   no enzyme is linked to this step in the database
12. (-)-curcuhydroquinone => (+)-heliannuol D
   no enzyme is linked to this step in the database
   follows step 2

This is the pathway heliannuol and heliespirone biosynthesis

Identifier: PWY-5865
Pathway class: Sesquiterpenoid Biosynthesis
Expected taxonomic range: Embryophyta
References: PMID 16986938, 16297850, 17524436, 15016562, 11087620

Summary:
Allelopathic interactions allow plants to naturally control the growth of other plants in their vicinity through the secretion of bioactive compounds. An increased understanding of these compounds may contribute to better weed management in agricultural settings. Sunflower (Helianthus annuus) plants show allelopathic activity and members of two related classes of sesquiterpenoid compounds, the heliannanes and the heliespiranes, have been identified as potential exogenous growth regulators [PMID 16986938]. Eleven heliannanes, named heliannuol A through K, have been isolated from sunflower (see references in ). Although no conclusive studies on their biosynthesis have been performed, it is hypothesized that they originate from a γ-bisabolene-type precursor. To date, γ-bisabolene has not been reported to have been isolated from sunflower, but it is present in a number of other diverse plant species, including grand fir (Abies grandis), Arabidopsis [PMID 16297850], rice [PMID 17524436], and the liverwort, Dumortiera hirsuta [PMID 15016562]. Similarly, several of the hypothetical intermediates between γ-bisabolene and the heliannuols have not been identified in sunflower. Curcuquinone and curcuhydroquinone are found in a coral, Pseudopterogorgia rigida [PMID 11087620], but other compounds, such as the immediate proposed precursor to heliannuol C, have not been reported from natural sources. The literature does not report whether this hypothetical intermediate comes from curcuhydroquinone or if it arises from γ-bisabolene via another pathway. Furthermore, it is unclear whether any of the heliannanes can be generated by interconversions among related family members. Three heliespiranes, named heliespirones A, B, and C, with a novel spirosequiterpene skeleton, have also been isolated from sunflower [PMID 16986938]. It is hypothesized that these derive from the heliannanes, but, once again, the exact reactions involved in their biosynthesis have not been elucidated. Although there are some compound and species-specific effects, the heliannanes generally inhibit growth or germination in assays performed with dicots, but have a stimulatory effect in similar assays performed with monocots. The allelopathic activity of the heliespiranes is less well characterized, but heliespirones B and C seem to be able to inhibit wheat coleoptile lengthening [PMID 16986938].
